Pathway figure: MicroRNA Regulation of K-Ras in Pancreatic Cancer and Opportunities for Therapeutic Intervention
Paper: MicroRNA Regulation of K-Ras in Pancreatic Cancer and Opportunities for Therapeutic Intervention. Saswati Karmakar, et al. Semin Cancer Biol. ;54:63-71. PMC5984665, F1
Candidate Homo sapiens genes, from OCR of the figure and alias matching: EGFR, GRB2, SPRY1, RASA1, SPRED1, NF1, PDCD4, PTEN
Candidate Mus musculus genes, from OCR of the figure and alias matching: Egfr, Grb2, Spry1, ras, Rasa1, Mir206, Spred1, Nf1, Pdcd4, Pten

Caption: Ras functions as a membrane bound molecular mediator between diverse external stimuli such as growth factors or cell stresses, which act via receptor tyrosine kinases, integrins or ion channels and intracellular signaling pathways including Ras-Erk and PI3K-Akt pathway. Ras GTPases behave as molecular switches by transitioning between inactive GDP-bound state and active GTP-bound state. In cancer, Ras signaling is constitutively activated owing to higher Ras-GTP levels leading to greater survival, proliferation, and motility of cancer cells. MicroRNAs (miRNAs) can target various Ras pathway components. The let-7 miRNA targets each of the Ras family GTPases including K-Ras, H-Ras, and N-Ras. Repressors of Ras-Erk signaling RASA1 (GAP RAS p21 protein activator1) and SPRED1 (Sprouty-Related EVH1 Domain Containing 1) are co-targeted by miR-206/21. The GAP protein NF1 is indicated as a likely catalytic partner of SPRED1. Another repressor of this signaling pathway, SPRY1 (Sprouty RTK Signaling Antagonist 1) and PI3K–Akt pathway repressor, Phosphatase and tensin homolog (PTEN) are targeted by miR-21 alone. Downstream pathway effector, tumor-suppressor programmed cell death 4 (PDCD4) is targeted by miR-21 and miR-206. Raf: Raf/mil family of serine/threonine protein kinases; Mek: Mitogen activated protein kinase; Erk: Extracellular signal-regulated kinases; PI3K: Phosphatidylinositol-4, 5-bisphosphate 3-kinase; Akt: v-akt murine thymoma viral oncogene homolog.
